Pathway figure: Role of MYOF in EGFR-related pathway
Paper: Myoferlin, a Membrane Protein with Emerging Oncogenic Roles. Yimin Dong, et al. Biomed Res Int. 2019;2019:7365913. PMC6885792, F3
Candidate Homo sapiens genes, from OCR of the figure and alias matching: EGF, EGFR, MYOF, SRF

Caption: Role of MYOF in EGFR-related pathway. MYOF gene is induced by MKL1/2 and SRF. MYOF directs p-EGFR to lysosome degradation and shuts off EGFR related signaling. Inhibition of MYOF leads to continuous phosphorylated EGFR, which further activates Ras/MEK/ERK and results in Oncogene-induced senescence.
